MNXR133302: L-threonine 3-dehydrogenase

Reaction: NADH (MNXM10) + compound 0042613 (MNXM165669) = Threo-beta-phenylserine (MNXM169236) + NAD(+) (MNXM8)
Not balanced or not checked.
EC numbers: 1.1.1.103 (L-threonine 3-dehydrogenase)

The same reaction in each source database:
- SABIO-RK 7230: NAD+ + Threo-beta-phenylserine = NADH + H+ + 2-Amino-3-phenyl-3-oxopropionate
